Relations of Homo sapiens SNORA23 in Comparative Toxicogenomics Database, through Pathway Commons

SNORA23 is affected by cisplatin [PMID 27392435]; doxorubicin [PMID 29803840]; sunitinib [PMID 31533062]; temozolomide [PMID 31758290]; versicolorin A [PMID 32106047].